DNA replication factor GINS
KEGG ortholog K09723
Symbol: ginS

## Functional classification
- KEGG Orthology (KO) > Brite Hierarchies > Protein families: genetic information processing > DNA replication proteins
- DNA replication proteins > Prokaryotic type > DNA Replication Initiation Factors > Initiation factors (archaeal)

## Cross-references
- COG: COG1711

## References
- Marinsek N et al. GINS, a central nexus in the archaeal DNA replication fork. EMBO Rep 7:539-45 (2006) PMID:16485022
